Ortholog: Rho GTPase-activating protein 17
KEGG ortholog K20638
Symbol: ARHGAP17, RICH1

[Pathways]
* Tight junction (map04530)

[Functional classification]
* KEGG Orthology (KO) > Brite Hierarchies > Protein families: genetic information processing > Membrane trafficking
* Membrane trafficking > Others > Rho GTPase associated proteins > Rho GTPase-activating proteins

[Genes in model organisms]
* Homo sapiens (human): ARHGAP17
* Mus musculus (house mouse): Arhgap17
* Drosophila melanogaster (fruit fly): RhoGAP92B
* Caenorhabditis elegans (nematode): rga-8
* Rattus norvegicus (rat): Arhgap17
* Danio rerio (zebrafish): arhgap17b, arhgap17a

[Cross-references]
* GO: 0005096

[References]
* Richnau N and Aspenstrom P. Rich, a rho GTPase-activating protein domain-containing protein involved in signaling by Cdc42 and Rac1. J Biol Chem 276:35060-70 (2001) doi:10.1074/jbc.M103540200
